PEX10 (peroxisomal biogenesis factor 10)
Signalling relations curated in SPIKE. Organism: Homo sapiens.

Interacts with: PEX2 (IP) [PMID 16189514]; PEX19 (IP) [PMID 10704444, 16189514]; PEX5 (IP) [PMID 16189514]; UBE2I (Y2H) [PMID 19549727]